ACTR2 (actin related protein 2)
Homo sapiens, PhosphoSitePlus regulatory sites

Protein type: Actin-binding; Cytoskeletal; Motility/polarity/chemotaxis
UniProt: P61160

Modified sites with a known effect (3):
- Y202 phosphorylation: KLLLLRGyAFNHSAD | domain Actin | process: cytoskeletal reorganization | note: EGF-increased actin filament assembly membrane protrusion, actin nucleation activity | PMID 25601402
- T237 phosphorylation: EQKLALEtTVLVESY | domain Actin | function: intracellular localization | process: carcinogenesis, induced; cell motility, induced; cytoskeletal reorganization | PMID 25601402; 27872092; 33755220
- T238 phosphorylation: QKLALETtVLVESYT | domain Actin | function: intracellular localization | process: carcinogenesis, induced; cell motility, induced; cytoskeletal reorganization | PMID 25601402; 27872092; 33755220
